Published model mus_musculus: Purine metabolism
Organism: an organism that the file does not name
110 reactions.
The model file names no subsystems; reactions are grouped by the subsystem or pathway that their identifiers have in BiGG, VMH, KEGG or MetaCyc, so a group may be only a fragment of its pathway.

- H2O + ATP -> ADP in the cytosol. ATP phosphohydrolase (protein-secreting), no gene assigned.
- ATP -> Pyrophosphate + 3',5'-Cyclic AMP in the cytosol. ATP pyrophosphate-lyase (cyclizing), no gene assigned.
- H2O + 3',5'-Cyclic AMP -> AMP in the cytosol. Adenosine 3',5'-phosphate 5'-nucleotidohydrolase, no gene assigned.
- H2O + ADP -> AMP in the cytosol. ATP pyrophosphohydrolase, no gene assigned.
- <->. ATP:nucleoside-diphosphate phosphatransferase, no gene assigned.
- ATP + AMP -> 2 ADP in the cytosol. ATP:AMP phosphotransferase, no gene assigned.
- H2O + AMP -> NH3 + IMP in the cytosol. AMP aminohydrolase, no gene assigned.
- H2O + IMP -> Inosine in the cytosol. Inosine 5'-monophosphate phosphohydrolase, no gene assigned.
- ATP + Inosine -> ADP + IMP in the cytosol. ATP:inosine 5'-phosphotransferase, no gene assigned.
- H2O + IMP <-> 1-(5'-Phosphoribosyl)-5-formamido-4-imidazolecarboxamide in the cytosol. IMP 1,2-hydrolase (decyclizing), no gene assigned.
- 10-Formyltetrahydrofolate + 1-(5'-Phosphoribosyl)-5-amino-4-imidazolecarboxamide <-> Tetrahydrofolate + 1-(5'-Phosphoribosyl)-5-formamido-4-imidazolecarboxamide in the cytosol. 1NA-Formyltetrahydrofolate:5'-phosphoribosyl-5-amino-4-, no gene assigned.
- H2O + IMP -> NADH + H+ + Xanthosine 5'-phosphate in the cytosol. IMP:NAD+ oxidoreductase, no gene assigned.
- ATP + NH3 + Xanthosine 5'-phosphate -> Pyrophosphate + AMP + GMP in the cytosol. Xanthosine-5'-phosphate:ammonia ligase (AMP-forming), no gene assigned.
- ATP + GMP -> ADP + GDP in the cytosol. ATP:(d)GMP phosphotransferase, no gene assigned.
- NADPH + H+ + GMP -> NH3 + IMP in the cytosol. NADH:guanosine-5'-phosphate oxidoreductase(deaminating), no gene assigned.
- GTP + L-Aspartate + IMP <-> GDP + N6-(1,2-Dicarboxyethyl)-AMP in the cytosol. IMP:L-aspartate ligase (GDP-forming), no gene assigned.
- N6-(1,2-Dicarboxyethyl)-AMP <-> AMP + Fumarate in the cytosol. N6-(1,2-Dicarboxyethyl)AMP AMP-lyase, no gene assigned.
- 1-(5'-Phosphoribosyl)-5-amino-4-(N-succinocarboxamide)-imidazole <-> Fumarate + 1-(5'-Phosphoribosyl)-5-amino-4-imidazolecarboxamide in the cytosol. 1-(5'-Phosphoribosyl)-5-amino-4-(N-succinocarboxamide)-imidazole, no gene assigned.
- Pyrophosphate + 1-(5'-Phosphoribosyl)-5-amino-4-imidazolecarboxamide <-> 5-Phospho-alpha-D-ribose 1-diphosphate + 5-Amino-4-imidazolecarboxyamide in the cytosol. 1-(5'-Phosphoribosyl)-5-amino-4-imidazolecarboxamide:pyrophosphate, no gene assigned.
- 5-Phospho-alpha-D-ribose 1-diphosphate + Adenine -> Pyrophosphate + AMP in the cytosol. AMP:pyrophosphate phosphoribosyltransferase, no gene assigned.
- H2O + L-Glutamine + 5-Phospho-alpha-D-ribose 1-diphosphate -> Pyrophosphate + L-Glutamate + 5-Phosphoribosylamine in the cytosol. 5-Phosphoribosylamine:pyrophosphate phosphoribosyltransferase, no gene assigned.
- ATP + Glycine + 5-Phosphoribosylamine -> ADP + 5'-Phosphoribosylglycinamide in the cytosol. 5-Phospho-D-ribosylamine:glycine ligase (ADP-forming), no gene assigned.
- 10-Formyltetrahydrofolate + 5'-Phosphoribosylglycinamide -> Tetrahydrofolate + 5'-Phosphoribosyl-N-formylglycinamide in the cytosol. 1NA-Formyltetrahydrofolate:5'-phosphoribosylglycinamide, no gene assigned.
- H2O + ATP + L-Glutamine + 5'-Phosphoribosyl-N-formylglycinamide -> ADP + L-Glutamate + 2-(Formamido)-N1-(5'-phosphoribosyl)acetamidine in the cytosol. 5'-Phosphoribosylformylglycinamide:L-glutamine amido-ligase, no gene assigned.
- ATP + 2-(Formamido)-N1-(5'-phosphoribosyl)acetamidine -> ADP + Aminoimidazole ribotide in the cytosol. 2-(Formamido)-N1-(5-phosphoribosyl)acetamidine cyclo-ligase, no gene assigned.
- 1-(5-Phospho-D-ribosyl)-5-amino-4-imidazolecarboxylate <-> CO2 + Aminoimidazole ribotide in the cytosol. 1-(5-Phospho-D-ribosyl)-5-amino-4-imidazolecarboxylate carboxy-lyase, no gene assigned.
- 5-Phospho-alpha-D-ribose 1-diphosphate + Hypoxanthine -> Pyrophosphate + IMP in the cytosol. IMP:pyrophosphate phosphoribosyltransferase, no gene assigned.
- 5-Phospho-alpha-D-ribose 1-diphosphate + Guanine -> Pyrophosphate + GMP in the cytosol. GMP:pyrophosphate phosphoribosyltransferase, no gene assigned.
- H2O + GMP -> Guanosine in the cytosol. Guanosine 5'-monophosphate phosphohydrolase, no gene assigned.
- H2O + Guanosine -> D-Ribose + Guanine in the cytosol. Guanosine ribohydrolase, no gene assigned.
- H2O + Guanine -> NH3 + Xanthine in the cytosol. Guanine aminohydrolase, no gene assigned.
- H2O + Xanthine -> NADH + H+ + Urate in the cytosol. xanthine:NAD+ oxidoreductase, no gene assigned.
- H2O + Oxygen + Urate -> H2O2 + 5-Hydroxyisourate in the cytosol. Urate:oxygen oxidoreductase, no gene assigned.
- H2O + 5-Hydroxyisourate -> 5-Hydroxy-2-oxo-4-ureido-2,5-dihydro-1H-imidazole-5-carboxylate in the cytosol. 5-Hydroxyisourate amidohydrolase, no gene assigned.
- H+ + 5-Hydroxy-2-oxo-4-ureido-2,5-dihydro-1H-imidazole-5-carboxylate -> CO2 + (R)(-)-Allantoin in the cytosol. rxn04457, no gene assigned.
- (S)(+)-Allantoin <-> (R)(-)-Allantoin in the cytosol. (S)(+)-Allantoin racemase, no gene assigned.
- H2O + Oxygen + Xanthine -> H2O2 + Urate in the cytosol. Xanthine:oxygen oxidoreductase, no gene assigned.
- 5-Phospho-alpha-D-ribose 1-diphosphate + Xanthine -> Pyrophosphate + Xanthosine 5'-phosphate in the cytosol. XMP:pyrophosphate phosphoribosyltransferase, no gene assigned.
- H2O + ATP + L-Glutamine + Xanthosine 5'-phosphate -> Pyrophosphate + AMP + L-Glutamate + GMP in the cytosol. Xanthosine-5'-phosphate:L-glutamine amido-ligase (AMP-forming), no gene assigned.
- H2O + Xanthosine 5'-phosphate -> Xanthosine in the cytosol. Xanthosine 5'-phosphate phosphohydrolase, no gene assigned.
- H2O + Xanthosine -> D-Ribose + Xanthine in the cytosol. Xanthosine ribohydrolase, no gene assigned.
- Xanthosine <-> Xanthine + alpha-D-Ribose 1-phosphate in the cytosol. Xanthosine:orthophosphate ribosyltransferase, no gene assigned.
- Adenosine <-> Adenine + alpha-D-Ribose 1-phosphate in the cytosol. Adenosine:orthophosphate ribosyltransferase, no gene assigned.
- H2O + Adenine -> NH3 + Hypoxanthine in the cytosol. Adenine aminohydrolase, no gene assigned.
- H2O + Hypoxanthine -> NADH + H+ + Xanthine in the cytosol. Xanthine:NAD+ oxidoreductase, no gene assigned.
- H2O + Oxygen + Hypoxanthine -> H2O2 + Xanthine in the cytosol. Hypoxanthine:oxygen oxidoreductase, no gene assigned.
- Inosine <-> Hypoxanthine + alpha-D-Ribose 1-phosphate in the cytosol. inosine:orthophosphate ribosyltransferase, no gene assigned.
- Guanosine <-> Guanine + alpha-D-Ribose 1-phosphate in the cytosol. guanosine:orthophosphate ribosyltransferase, no gene assigned.
- Deoxyguanosine <-> Guanine + 2-Deoxy-D-ribose 1-phosphate in the cytosol. Deoxyguanosine:orthophosphate ribosyltransferase, no gene assigned.
- Deoxyadenosine <-> Adenine + 2-Deoxy-D-ribose 1-phosphate in the cytosol. Deoxyadenosine:orthophosphate ribosyltransferase, no gene assigned.
- H2O + Inosine -> D-Ribose + Hypoxanthine in the cytosol. Inosine ribohydrolase, no gene assigned.
- H2O + AMP -> Adenosine in the cytosol. Adenosine 5'-monophosphate phosphohydrolase, no gene assigned.
- ATP + Adenosine -> ADP + AMP in the cytosol. ATP:adenosine 5'-phosphotransferase, no gene assigned.
- H2O + Adenosine -> D-Ribose + Adenine in the cytosol. Adenosine ribohydrolase, no gene assigned.
- H2O + Adenosine -> NH3 + Inosine in the cytosol. Adenosine aminohydrolase, no gene assigned.
- H2O + P1,P4-Bis(5'-adenosyl) tetraphosphate -> ATP + AMP in the cytosol. P1,P4-Bis(5'-adenosyl) tetraphosphate nucleotidohydrolase, no gene assigned.
- H2O + P1,P3-Bis(5'-adenosyl) triphosphate -> ADP + AMP in the cytosol. P1,P3-Bis(5'-adenosyl) triphosphate adenylohydrolase, no gene assigned.
- H2O + GDP -> GMP in the cytosol. GDP phosphohydrolase, no gene assigned.
- ATP + GDP <-> ADP + GTP in the cytosol. ATP:nucleoside-diphosphate phosphatransferase, no gene assigned.
- H2O + GTP -> GDP in the cytosol. GTP phosphohydrolase (vesicle-releasing), no gene assigned.
- H2O + GTP -> Pyrophosphate + GMP in the cytosol. Guanosine 5'-triphosphate pyrophosphohydrolase, no gene assigned.
- GDP + Phosphoenolpyruvate -> Pyruvate + GTP in the cytosol. GTP:pyruvate O2-phosphotransferase, no gene assigned.
- GTP -> Pyrophosphate + 3',5'-Cyclic GMP in the cytosol. GTP pyrophosphate-lyase (cyclizing), no gene assigned.
- H2O + 3',5'-Cyclic GMP -> GMP in the cytosol. Guanosine 3',5'-cyclic phosphate 5'-nucleotidohydrolase, no gene assigned.
- ATP -> Pyrophosphate in the cytosol. ATP:polynucleotide adenylyltransferase, no gene assigned.
- Orthophosphate_mt <-> ADP_mt in the mitochondria. Polyribonucleotide:orthophosphate nucleotidyltransferase, no gene assigned.
- ATP_mt [mitochondria] + GDP_mt [cytosol] <-> ADP_mt [mitochondria] + GTP_mt [cytosol]. ATP:nucleoside-diphosphate phosphatransferase, no gene assigned.
- ATP_mt + IDP_mt <-> ADP_mt + ITP_mt in the mitochondria. ATP:nucleoside-diphosphate phosphatransferase, no gene assigned.
- ATP_mt + dADP_mt <-> ADP_mt + dATP_mt in the mitochondria. ATP:nucleoside-diphosphate phosphatransferase, no gene assigned.
- ATP_mt + dGDP_mt <-> ADP_mt + dGTP_mt in the mitochondria. ATP:nucleoside-diphosphate phosphatransferase, no gene assigned.
- ATP_mt + dIDP_mt <-> ADP_mt + dITP_mt in the mitochondria. ATP:nucleoside-diphosphate phosphatransferase, no gene assigned.
- Orthophosphate_mt [mitochondria] <-> GDP_mt [cytosol]. Polyribonucleotide:orthophosphate nucleotidyltransferase, no gene assigned.
- GTP -> Pyrophosphate in the cytosol. Guanosine 5'-triphosphate:RNA nucleotidyltransferase (DNA-directed), no gene assigned.
- H2O + ADP-ribose -> AMP + D-Ribose 5-phosphate in the cytosol. ADPribose ribophosphohydrolase, no gene assigned.
- H2O_mt [cytosol] + ADP-ribose_mt [mitochondria] -> AMP_mt [mitochondria] + D-Ribose 5-phosphate_mt [mitochondria]. ADPribose ribophosphohydrolase, no gene assigned.
- ATP_mt + AMP_mt -> 2 ADP_mt in the mitochondria. ATP:AMP phosphotransferase, no gene assigned.
- H2O + P1,P4-Bis(5'-guanosyl) tetraphosphate -> GTP + GMP in the cytosol. P1,P4-Bis(5'-nucleosyl)-tetraphosphate nucleotidohydrolase, no gene assigned.
- ATP + dAMP -> ADP + dADP in the cytosol. ATP:AMP phosphotransferase, no gene assigned.
- ATP + dADP <-> ADP + dATP in the cytosol. ATP:nucleoside-diphosphate phosphatransferase, no gene assigned.
- dATP <-> Pyrophosphate in the cytosol. Deoxyadenosine 5'-triphosphate:DNA deoxynucleotidyltransferase, no gene assigned.
- Phosphoenolpyruvate + dADP -> Pyruvate + dATP in the cytosol. dATP:pyruvate O2-phosphotransferase, no gene assigned.
- ATP_mt + dAMP_mt -> ADP_mt + dADP_mt in the mitochondria. ATP:AMP phosphotransferase, no gene assigned.
- ADP + Thioredoxin -> H2O + dADP + Oxidized thioredoxin in the cytosol. 2'-Deoxyadenosine 5'-diphosphate:oxidized-thioredoxin, no gene assigned.
- GDP + Thioredoxin -> H2O + Oxidized thioredoxin + dGDP in the cytosol. 2'-Deoxyguanosine 5'-diphosphate:oxidized-thioredoxin, no gene assigned.
- ATP + dGDP <-> ADP + dGTP in the cytosol. ATP:nucleoside-diphosphate phosphatransferase, no gene assigned.
- dGTP <-> Pyrophosphate in the cytosol. Deoxyguanosine 5'-triphosphate:DNA deoxynucleotidyltransferase, no gene assigned.
- H2O + dGTP -> Pyrophosphate + dGMP in the cytosol. 2'-Deoxyguanosine 5'-triphosphate pyrophosphohydrolase, no gene assigned.
- H2O + dGMP -> Deoxyguanosine in the cytosol. 2'-Deoxyguanosine 5'-monophosphate phosphohydrolase, no gene assigned.
- ATP + Deoxyguanosine -> ADP + dGMP in the cytosol. ATP:deoxyguanosine 5'-phosphotransferase, no gene assigned.
- ATP + dGMP -> ADP + dGDP in the cytosol. ATP:(d)GMP phosphotransferase, no gene assigned.
- Phosphoenolpyruvate + dGDP -> Pyruvate + dGTP in the cytosol. dATP:pyruvate O2-phosphotransferase, no gene assigned.
- H2O + dAMP -> Deoxyadenosine in the cytosol. 2'-Deoxyadenosine 5'-monophosphate phosphohydrolase, no gene assigned.
- H2O + Deoxyadenosine -> NH3 + Deoxyinosine in the cytosol. Deoxyadenosine aminohydrolase, no gene assigned.
- Deoxyinosine -> Hypoxanthine + 2-Deoxy-D-ribose 1-phosphate in the cytosol. Deoxyinosine:orthophosphate ribosyltransferase, no gene assigned.
- H2O + (S)(+)-Allantoin -> Allantoate in the cytosol. (S)(+)-Allantoin amidohydrolase, no gene assigned.
- H2O + Allantoate -> Urea + (-)-Ureidoglycolate in the cytosol. Allantoate amidinohydrolase, no gene assigned.
- (-)-Ureidoglycolate -> Glyoxylate + Urea in the cytosol. (-)-Ureidoglycolate urea-lyase, no gene assigned.
- H2O + P1,P4-Bis(5'-xanthosyl) tetraphosphate -> Xanthosine 5'-phosphate + XTP in the cytosol. P1,P4-Bis(5'-nucleosyl)-tetraphosphate nucleotidohydrolase, no gene assigned.
- H2O + XTP -> Pyrophosphate + Xanthosine 5'-phosphate in the cytosol. XTP pyrophosphohydrolase, no gene assigned.
- H2O + Guanosine 3'-diphosphate 5'-triphosphate <-> Guanosine 3',5'-bis(diphosphate) in the cytosol. Guanosine 3'-diphosphate 5'-triphosphate 5'-phosphohydrolase, no gene assigned.
- ATP + dIDP <-> ADP + dITP in the cytosol. ATP:nucleoside-diphosphate phosphatransferase, no gene assigned.
- H2O + dITP -> Pyrophosphate + 2'-Deoxyinosine 5'-phosphate in the cytosol. 2'-Deoxyinosine-5'-triphosphate pyrophosphohydrolase, no gene assigned.
- ATP + L-Aspartate + 1-(5-Phospho-D-ribosyl)-5-amino-4-imidazolecarboxylate <-> ADP + 1-(5'-Phosphoribosyl)-5-amino-4-(N-succinocarboxamide)-imidazole in the cytosol. 1-(5-Phosphoribosyl)-5-amino-4-carboxyimidazole:L-aspartate ligase, no gene assigned.
- H2O + 3'-Phosphoadenylyl sulfate -> Adenosine 3',5'-bisphosphate + Sulfate in the cytosol. 3'-Phosphoadenylylsulfate nucleotidohydrolase, no gene assigned.
- ATP + Sulfate -> Pyrophosphate + Adenylyl sulfate in the cytosol. ATP:sulfate adenylyltransferase, no gene assigned.
- ATP + Adenylyl sulfate <-> ADP + 3'-Phosphoadenylyl sulfate in the cytosol. ATP:adenylylsulfate 3'-phosphotransferase, no gene assigned.
- H2O + ITP -> IDP in the cytosol. ITP diphosphohydrolase, no gene assigned.
- ATP + IDP <-> ADP + ITP in the cytosol. ATP:nucleoside-diphosphate phosphatransferase, no gene assigned.
- H2O + ITP -> Pyrophosphate + IMP in the cytosol. Inosine 5'-triphosphate pyrophosphohydrolase, no gene assigned.
- H2O + IDP -> IMP in the cytosol. IDP diphosphohydrolase, no gene assigned.